MNXR132361: reaction in the MetaNetX namespace

Reaction: N-[(R)-3-Hydroxybutyryl]-6-aminohexanyl-D-leucyl-L-valyl-L-aspartyl-D-leucyl-L-leucyl-N-acetylcysteamine thioester (MNXM164926) = Surfactin containing 6-Aminohexanoic acid (1/2) (MNXM169177) + N-acetylcysteamine (MNXM63546) + H2O (WATER)
Not balanced or not checked.
Compounds:
- N-[(R)-3-Hydroxybutyryl]-6-aminohexanyl-D-leucyl-L-valyl-L-aspartyl-D-leucyl-L-leucyl-N-acetylcysteamine thioester (MNXM164926; sabiorkM:29464)
- Surfactin containing 6-Aminohexanoic acid (1/2) (MNXM169177; sabiorkM:29463)
- N-acetylcysteamine (MNXM63546; chebi:74410), C4H9NOS, charge 0, SMILES CC(=O)NCCS
- H2O (WATER; mnx:WATER), H2O, charge 0, SMILES [H]O[H]
EC numbers: 3.1.2

The same reaction in each source database:
- SABIO-RK 13817: N-[(R)-3-Hydroxybutyryl]-6-aminohexanyl-D-leucyl-L-valyl-L-aspartyl-D-leucyl-L-leucyl-N-acetylcysteamine thioester = H2O + N-Acetylcysteamine + Surfactin containing 6-Aminohexanoic acid (1/2)
